Organism: Homo sapiens
Source: HumanCyc (gene list; steps from MetaCyc)

Steps:
1. 2-oxoglutarate + a [2-oxoglutarate dehydrogenase E2 protein] N6-lipoyl-L-lysine + H+ => a [2-oxoglutarate dehydrogenase E2 protein] N6-S-succinyldihydrolipoyl-L-lysine + CO2 (EC 1.2.4.2)
   enzyme: oxoglutarate dehydrogenase, encoded by OGDH; cofactors: thiamine diphosphate
   follows step 3
2. coenzyme A + a [2-oxoglutarate dehydrogenase E2 protein] N6-S-succinyldihydrolipoyl-L-lysine => succinyl-CoA + a [2-oxoglutarate dehydrogenase E2 protein] N6-dihydrolipoyl-L-lysine (EC 2.3.1.61)
   enzyme: dihydrolipoyllysine-residue succinyltransferase, encoded by DLST
3. a [2-oxoglutarate dehydrogenase E2 protein] N6-dihydrolipoyl-L-lysine + NAD+ => a [2-oxoglutarate dehydrogenase E2 protein] N6-lipoyl-L-lysine + NADH + H+ (EC 1.8.1.4)
   enzyme: dihydrolipoyl dehydrogenase, encoded by DLD; cofactors: FAD; located in mitochondrial lumen

Genes (4): OGDH, DLST, DLD, KGD4

This is the pathway 2-oxoglutarate decarboxylation to succinyl-CoA

Identifier: PWY-5084
Synonyms: 2-oxoglutarate decarboxylation to succinyl-CoA,2-oxoglutarate dehydrogenase complex,2-ketoglutarate dehydrogenase complex,2-oxoglutarate dehydrogenase system,2-ketoglutarate dehydrogenase system; α-ketoglutarate dehydrogenase system
Pathway class: Respiration
Expected taxonomic range: Eukaryota; Bacteria; Archaea
Key reactions: 2-oxoglutarate decarboxylase
References: PMID 9655933, 12795594, 12411477, 11752427

Summary (from the reference record of this pathway):
General Background

2-oxo acid dehydrogenase complexes convert 2-oxo acids to the corresponding acyl-CoA derivatives and produce NADH and CO2 in an irreversible reaction. Five members of this family are known at present, including the pyruvate dehydrogenase complex (PDHC), the 2-oxoglutarate dehydrogenase complex (OGDHC - this pathway), the branched-chain α-keto acid dehydrogenase complex (BCDHC), the glycine cleavage complex (GDHC), and the acetoin dehydrogenase complex (ADHC). They all function at strategic points in (usually aerobic) catabolic pathways and are subject to stringent control [PMID 9655933].

With the exception of GDHC, the 2-oxo acid dehydrogenase complexes share a common structure. They consist of three main components, namely a 2-oxo acid dehydrogenase (E1), a dihydrolipoamide acyltransferase (E2), and dihydrolipoamide dehydrogenase (E3). In Gram-positive bacteria and mitochondria, the E1 component is a heterodimer composed of two subunits, while in Gram-negative bacteria it is made of a single type of subunit.

In all cases described so far, many copies of each subunit assemble to form the full complex. For example, the Escherichia coli K-12 pyruvate dehydrogenase comprises 24, 24, and 12 units of the E1, E2, and E3 components, respectively. The core of the complex is made of either 24 (Gram-negative bacteria) or 60 (mitochondria) E2 units, which contain the lipoyl active site in the form of lipoyllysine, as well as binding sites for the other two subunits. E1, which contains a thiamine diphosphate cofactor, catalyzes the binding of the 2-oxo acid to the lipoyl group of E2, which then transfers an acyl group (the nature of the acyl group depends on the particular enzyme) to coenzyme A, forming an acyl-CoA. During this transfer, the lipoyl group is reduced to dihydrolipoyl. E3 then transfers the protons to NAD, forming NADH and restoring the dihydrolipoyllysine group back to lipoyllysine.

Cryoelectron microscopy of PDHC from Geobacillus stearothermophilus [PMID 12411477] and ox kidney [PMID 11752427] has revealed that the E2 inner core is surrounded by an outer shell of E1 and E3 components, with the lipoyl domains confined to the annular space between them where they must make successive journeys between the three types of active sites (E1-E3), which are physically far apart [PMID 12795594].

About This Pathway

The pathway illustrated here presents the reactions catalyzed by the 2-oxoglutarate dehydrogenase complex, a key enzyme of the TCA cycle I (prokaryotic). These reactions can be summarized by the general reaction

2-oxoglutarate + coenzyme A + NAD+ → succinyl-CoA + CO2 + NADH

which is the form commonly found in the TCA cycle.
